Organism: Homo sapiens
Modification: phosphorylation

Substrates and sites (the sources may list a subunit or partner of the modifying enzyme):
1. EZR: Thr567 [REACH, SIGNOR; PMID 20737283, 31775562, 35267019]
2. MSN: Thr558 [REACH, SIGNOR; PMID 10631797, 11867620, 35267019, 9856983]
3. RDX: Thr564 [SIGNOR; PMID 35267019]

Enzyme: RHOA
Protein name: Transforming protein RhoA